Caption: Ceramide synthesis pathways; de novo synthesis, sphingomyelin hydrolysis and salvage pathway.
Paper: Diverse Roles of Ceramide in the Progression and Pathogenesis of Alzheimer’s Disease. Md Riad Chowdhury, et al. Biomedicines. 2022 Aug;10(8):1956. PMC9406151, F1
Pathway figure: Diverse Roles of Ceramide in the Progression and Pathogenesis of Alzheimer’s Disease
